MNXR174551: Mg2+-ATPase

Reaction: H(+) [side 1] + ADP [side 1] + 1,2-dihexadecanoyl-sn-glycero-3-phospho-(1'-sn-glycerol) [side 2] + phosphate [side 1] = ATP [side 1] + 1,2-dihexadecanoyl-sn-glycero-3-phospho-(1'-sn-glycerol) [side 1] + H2O [side 1]
Mass and charge balanced. Transport between compartments.
Compounds:
- H(+) (MNXM1; mnx:PROTON), H, charge 1, SMILES [H+]
- ADP (MNXM40333; chebi:456216), C10H12N5O10P2, charge -3, SMILES NC1=NC=NC2=C1N=CN2[C@@H]1O[C@H](COP(=O)([O-])OP(=O)([O-])[O-])[C@@H](O)[C@H]1O
- 1,2-dihexadecanoyl-sn-glycero-3-phospho-(1'-sn-glycerol) (MNXM734042; chebi:72829), C38H74O10P, charge -1, SMILES CCCCCCCCCCCCCCCC(=O)OC[C@H](COP(=O)([O-])OC[C@@H](O)CO)OC(=O)CCCCCCCCCCCCCCC
- phosphate (MNXM9; chebi:43474), HO4P, charge -2, SMILES [H]OP(=O)([O-])[O-]
- ATP (MNXM3; chebi:30616), C10H12N5O13P3, charge -4, SMILES NC1=NC=NC2=C1N=CN2[C@@H]1O[C@H](COP(=O)([O-])OP(=O)([O-])OP(=O)([O-])[O-])[C@@H](O)[C@H]1O
- H2O (WATER; mnx:WATER), H2O, charge 0, SMILES [H]O[H]
EC numbers: 3.6.3.1 (Transferred entry: 7.6.2.1)

The same reaction in each source database:
- ModelSEED rxn18224 (Mg2+-ATPase; 3.6.3.1-RXN.ce.metaexp.CPD-8260_CPD-8260; ATP phosphohydrolase (phospholipid-flipping); aminophospholipid-transporting ATPase; flippase; phospholipid-translocating ATPase): H2O [inside] + ATP [inside] + 1,2-dihexadecanoyl-sn-glycero-3-phospho-(1'-sn-glycerol) [inside] = ADP [inside] + Phosphate [inside] + H+ [inside] + 1,2-dihexadecanoyl-sn-glycero-3-phospho-(1'-sn-glycerol) [outside]
